CellML model, repository Chaste/project_Plos2012: Luo-Rudy Mammalian Ventricular Model I 1991

Publication: PMID 1709839

This model has been curated and unit checked and is known to replicate the published results in PCEnv and COR. A PCEnv session is also available for this model.
In 1991, Ching-hsing Luo and Yoram Rudy published a mathematical model of the ventricular cardiac action potential. This original model is the first of the two Luo-Rudy models, and it has subsequently come to be known as the Luo-Rudy I model. It is a significant update of the Beeler-Reuter mammalian ventricular model (1977) (see the figure below), and like the the Beeler-Reuter model, the Luo-Rudy I model uses Hodgkin-Huxley type equations to calculate ionic currents.
The complete original paper reference is cited below:
A Model of the Ventricular Cardiac Action Potential - Depolarisation, Repolarisation and Their Interaction, Ching-hsing Luo and Yoram Rudy, 1991 Circulation Research , 68, 1501-1526. PubMed ID: 1709839
The membrane physically contains the currents, as indicated by the blue arrows in . The currents act independently and are not connected to each other. Four of the channels encapsulate and contain further components which represent activation and inactivation gates. The addition of an encapsulation relationship informs modellers and processing software that the gates are important parts of the current model. It also prevents any other components that aren't also encapsulated by the parent component from connecting to its gates, effectively hiding them from the rest of the model.
The breakdown of the model into components and the definition of encapsulation and containment relationships between them is somewhat arbitrary. When considering how a model should be broken into components, modellers are encouraged to consider which parts of a model might be re-used and how the physiological elements of the system being modelled are naturally bounded. Containment relationships should be used to provide simple rendering information for processing software (ideally, this will correspond to the layout of the physical system), and encapsulation should be used to group sets of components into sub-models.

Component membrane
  values: V = -83.853 millivolt, R = 8314 joule per kilomole kelvin, T = 310 kelvin, F = 96484.6 coulomb per mole, C = 1 microF per cm2, stim_start = 100 millisecond, stim_end = 1e+11 millisecond, stim_period = 1000 millisecond, stim_duration = 2 millisecond, stim_amplitude = -25.5 microA per cm2
  FonRT = F / (R * T)
  I_stim = {stim_amplitude if time >= stim_start and time <= stim_end and time - stim_start - floor((time - stim_start) / stim_period) * stim_period <= stim_duration; otherwise 0}
  d(V)/dtime = (-1) / C * (I_stim + i_Na + i_si + i_K + i_K1 + i_Kp + i_b)
  potassium_currents = i_K + i_K1 + i_Kp
Component fast_sodium_current
  values: g_Na = 23 milliS per cm2
  E_Na = R * T / F * ln(Nao / Nai)
  i_Na = g_Na * m^3 * h * j * (V - E_Na)
Component fast_sodium_current_m_gate
  values: m = 0.00187018
  alpha_m = 0.32 * (V + 47.13) / (1 - exp((-0.1) * (V + 47.13)))
  beta_m = 0.08 * exp((-V) / 11)
  d(m)/dtime = alpha_m * (1 - m) - beta_m * m
Component fast_sodium_current_h_gate
  values: h = 0.980471
  alpha_h = {0.135 * exp((80 + V) / (-6.8)) if V < -40; otherwise 0}
  beta_h = {3.56 * exp(0.079 * V) + 310000 * exp(0.35 * V) if V < -40; otherwise 1 / (0.13 * (1 + exp((V + 10.66) / (-11.1))))}
  d(h)/dtime = alpha_h * (1 - h) - beta_h * h
Component fast_sodium_current_j_gate
  values: j = 0.987671
  alpha_j = {((-127140) * exp(0.2444 * V) - 3.474e-05 * exp((-0.04391) * V)) * (V + 37.78) / (1 + exp(0.311 * (V + 79.23))) if V < -40; otherwise 0}
  beta_j = {0.1212 * exp((-0.01052) * V) / (1 + exp((-0.1378) * (V + 40.14))) if V < -40; otherwise 0.3 * exp((-2.535e-07) * V) / (1 + exp((-0.1) * (V + 32)))}
  d(j)/dtime = alpha_j * (1 - j) - beta_j * j
Component slow_inward_current
  values: G_si = 0.09 milliS per cm2
  E_si = 7.7 - 13.0287 * ln(Cai / 1)
  i_si = G_si * d * f * (V - E_si)
Component slow_inward_current_d_gate
  values: d = 0.00316354
  alpha_d = 0.095 * exp((-0.01) * (V - 5)) / (1 + exp((-0.072) * (V - 5)))
  beta_d = 0.07 * exp((-0.017) * (V + 44)) / (1 + exp(0.05 * (V + 44)))
  d(d)/dtime = alpha_d * (1 - d) - beta_d * d
Component slow_inward_current_f_gate
  values: f = 0.994279
  alpha_f = 0.012 * exp((-0.008) * (V + 28)) / (1 + exp(0.15 * (V + 28)))
  beta_f = 0.0065 * exp((-0.02) * (V + 30)) / (1 + exp((-0.2) * (V + 30)))
  d(f)/dtime = alpha_f * (1 - f) - beta_f * f
Component time_dependent_potassium_current
  values: g_Kmax = 0.282 milliS per cm2, PR_NaK = 0.01833
  g_K = g_Kmax * sqrt(Ko / 5.4)
  E_K = R * T / F * ln((Ko + PR_NaK * Nao) / (Ki + PR_NaK * Nai))
  i_K = g_K * X * Xi * (V - E_K)
Component time_dependent_potassium_current_X_gate
  values: X = 0.166477
  alpha_X = 0.0005 * exp(0.083 * (V + 50)) / (1 + exp(0.057 * (V + 50)))
  beta_X = 0.0013 * exp((-0.06) * (V + 20)) / (1 + exp((-0.04) * (V + 20)))
  d(X)/dtime = alpha_X * (1 - X) - beta_X * X
Component time_dependent_potassium_current_Xi_gate
  Xi = {2.837 * (exp(0.04 * (V + 77)) - 1) / ((V + 77) * exp(0.04 * (V + 35))) if V > -100; otherwise 1}
Component time_independent_potassium_current
  values: g_K1_max = 0.6047 milliS per cm2
  g_K1 = g_K1_max * sqrt(Ko / 5.4)
  E_K1 = R * T / F * ln(Ko / Ki)
  i_K1 = g_K1 * K1_infinity * (V - E_K1)
Component time_independent_potassium_current_K1_gate
  alpha_K1 = 1.02 / (1 + exp(0.2385 * (V - E_K1 - 59.215)))
  beta_K1 = (0.49124 * exp(0.08032 * (V + 5.476 - E_K1)) + 1 * exp(0.06175 * (V - (E_K1 + 594.31)))) / (1 + exp((-0.5143) * (V - E_K1 + 4.753)))
  K1_infinity = alpha_K1 / (alpha_K1 + beta_K1)
Component plateau_potassium_current
  values: g_Kp = 0.0183 milliS per cm2
  E_Kp = E_K1
  Kp = 1 / (1 + exp((7.488 - V) / 5.98))
  i_Kp = g_Kp * Kp * (V - E_Kp)
Component background_current
  values: E_b = -59.87 millivolt, g_b = 0.03921 milliS per cm2
  i_b = g_b * (V - E_b)
Component ionic_concentrations
  values: Nao = 140 millimolar, Nai = 18 millimolar, Ki = 145 millimolar, Ko = 5.4 millimolar
Component intracellular_calcium_concentration
  values: Cai = 0.0002 millimolar
  d(Cai)/dtime = (-0.0001) / 1 * i_si + 0.07 * (0.0001 - Cai)